sp7 (ZFIN:ZDB-GENE-040629-2)
GO-CAM causal activity model. Organism: Danio rerio.

Annotated activities:
- sp7 acts causally upstream of or within regulation of osteoblast proliferation [PMID 26992365]
- sp7 acts causally upstream of or within osteoblast differentiation [PMID 26992365]
- sp7 acts causally upstream of or within cranial suture morphogenesis [PMID 26992365]
- sp7 acts causally upstream of or within dentinogenesis [PMID 29409769]